Organism: Homo sapiens

Regulation collected from pathway and interaction resources:
1. PHF12 (PHD finger protein 12) activates [this gene product] [SIGNOR; PMID 11390640]

Intercellular roles and location: intracellular

Target: TLE6
Identifier: Q9H808
Protein name: Transducin-like enhancer protein 6